YfeC regulon
Escherichia coli K-12 MG1655, RegulonDB 14.5

YfeC was initially identified as a putative transcription factor using a homology-based algorithm . DNA binding was probed by chromatin immunoprecipitation assays (ChIP-exo) . Gene expression profile analysis of the wild-type strain and a yfeC knockout strain using RNA-seq showed differential expression of a set of genes also identified by ChIP-exo (between others), indicating they are the direct regulatory targets . Some of these direct regulatory targets were upregulated and others were downregulated, indicating that YfeC is a dual regulator . Consensus binding motif analysis showed that the TFBSs of YfeC have TTC-rich inverted repeats separated by 6 nt . Based on SWISS-MODEL, YfeC was predicted to form homodimers . The yfeCD locus was predicted to encode a toxin/antitoxin pair .

Encoded by: yfeC
Also called: YfeC
Active forms: YfeC
Regulator type: transcription factor
Targets: 6 genes (1 activated, 5 repressed, 0 both)
Site symmetry: inverted-repeat
Sequences: binding site in capitals, flanks in lower case

Regulated transcription units and genes:
- yfeC: yfeC, DNA-binding transcriptional dual regulator YfeC
    activator, site ttgcagcgagGGTTGGAAATTTGGTGGAGCTAAGCGGGATCGAAccgctgacct at -420.5 from the first gene; weak evidence (chip-exo evidence used in manual assertion; high-throughput rna-seq evidence). PMID 34428301
- ygdR: ygdR, DUF903 domain-containing lipoprotein YgdR
    repressor, site ttttaccctcACAGTTTAAGATTTTCCTGCTTTCAAGATATATAACGtcggtttata at -70.0 from the first gene; weak evidence (chip-exo evidence used in manual assertion; high-throughput rna-seq evidence). PMID 34428301
- hybE: hybE, hydrogenase 2-specific chaperone
    repressor, site attgaacctgCGCTTGAGCAGGTTCTGGCTGCGCTGCGTGAATCTGGCgtggaagcca at -47.5 from the first gene; weak evidence (chip-exo evidence used in manual assertion; high-throughput rna-seq evidence). PMID 34428301
- rpsU: rpsU, 30S ribosomal subunit protein S21
    repressor, site tgaaataagcTGGCGTTGATGCCAGCGGCAAACCGAATTAATCAAaggtgagagg at -31.0 from the first gene; weak evidence (chip-exo evidence used in manual assertion; high-throughput rna-seq evidence). PMID 34428301
- rpmB: rpmB, 50S ribosomal subunit protein L28
    repressor, site cgagagttcaCATAGAACTGCGATGACCGGGCTGTAAAGCCTGAcgaggcgcca at -73.5 from the first gene; weak evidence (chip-exo evidence used in manual assertion; high-throughput rna-seq evidence). PMID 34428301
- rpmH: rpmH, 50S ribosomal subunit protein L34
    repressor, site cggcggatatCCAATAAAGCCATTGAATTTATTCAAGTTTAGGTAGaaatcgccat at -26.5 from the first gene; weak evidence (chip-exo evidence used in manual assertion; high-throughput rna-seq evidence). PMID 34428301
